(3-amino-4-hydroxyphenyl)arsonous acid (cpd46550) in ModelSEED biochemistry

formula C6H8AsNO3, charge 0, mass 217.056; SMILES Nc1cc([As](O)O)ccc1O; InChIKey APQAMYFNLGCTLQ-UHFFFAOYSA-N

Synonyms: 3-amino-4-hydroxyphenylarsenite; HAPA(III)

MetaCyc CPD-24365

Formed in:
- 3 NADPH + 4 H+ + roxarsone (III) => 2 H2O + 3 NADP + (3-amino-4-hydroxyphenyl)arsonous acid (rxn57702)
- (3-amino-4-hydroxyphenyl)arsonous acid [inside] <=> (3-amino-4-hydroxyphenyl)arsonous acid [outside] (rxn58736)
- H+ + 3 Donor-H2 + roxarsone (III) <=> 2 H2O + 3 Acceptor + (3-amino-4-hydroxyphenyl)arsonous acid (rxn59422)
- (3-amino-4-hydroxyphenyl)arsonate <=> (3-amino-4-hydroxyphenyl)arsonous acid (rxn59461)
Consumed in:
- 2 GSH + (3-amino-4-hydroxyphenyl)arsonous acid => 2 H2O + HAPA (III)-glutathione complex (rxn59935)